# Protein lysine
KEGG compound C02188
Also called: Peptidyl-L-lysine; [Protein]-L-lysine

Properties:
* Formula: C7H13N3O2R2

Reactions:
* Protein lysine + 2-Oxoglutarate + Oxygen <=> Procollagen 5-hydroxy-L-lysine + Succinate + CO2 (R03376, EC 1.14.11.4)
* Protein lysine + S-Adenosyl-L-methionine <=> Protein N6-methyl-L-lysine + S-Adenosyl-L-homocysteine (R03875, EC 2.1.1.354, 2.1.1.355)
* ATP + Ubiquitin + Protein lysine <=> AMP + Diphosphate + Protein N-ubiquityllysine (R03876)
* Protein lysine + H2O + Oxygen <=> [Protein]-(S)-2-amino-6-oxohexanoate + Ammonia + Hydrogen peroxide (R04239, EC 1.4.3.13)
* Protein N6-methyl-L-lysine + 2-Oxoglutarate + Oxygen <=> Protein lysine + Succinate + Formaldehyde + CO2 (R09511, EC 1.14.11.27, 1.14.11.65)
* Protein N6,N6-dimethyl-L-lysine + 2 2-Oxoglutarate + 2 Oxygen <=> Protein lysine + 2 Succinate + 2 Formaldehyde + 2 CO2 (R10056, EC 1.14.11.27, 1.14.11.65)
* NAD+ + Protein N6-acetyl-L-lysine + H2O <=> Nicotinamide + Protein lysine + O-Acetyl-ADP-ribose + H+ (R10634, EC 2.3.1.286)
* ATP + Prokaryotic ubiquitin-like protein + Protein lysine <=> ADP + Orthophosphate + Pupylated protein (R11207, EC 6.3.1.19)
* Pupylated protein + H2O <=> Prokaryotic ubiquitin-like protein + Protein lysine (R11208, EC 3.5.1.119)
* Protein N6-(1-hydroxy-2-oxopropyl)-L-lysine + H2O <=> Protein lysine + Lactate (R11563, EC 3.5.1.124)
* Protein lysine + 2-Oxoglutarate + Oxygen <=> [Protein]-(3S)-3-hydroxy-L-lysine + Succinate + CO2 (R12315, EC 1.14.11.63)
* Protein N6,N6,N6-trimethyl-L-lysine + 3 2-Oxoglutarate + 3 Oxygen <=> Protein lysine + 3 Succinate + 3 Formaldehyde + 3 CO2 (R12461, EC 1.14.11.67)
* Protein N6,N6-dimethyl-L-lysine + 2 Acceptor + 2 H2O <=> Protein lysine + 2 Formaldehyde + 2 Reduced acceptor (R12462, EC 1.14.99.66)
* Protein N6-methyl-L-lysine + Acceptor + H2O <=> Protein lysine + Formaldehyde + Reduced acceptor (R12464, EC 1.14.99.66)
* 8-Amino-7-oxononanoate + Protein lysine + CO2 <=> 8-Amino-7-(carboxyamino)nonanoate + [Protein]-(S)-2-amino-6-oxohexanoate (R12935, EC 2.6.1.121)
* (8S)-8-Amino-7-oxononanoate + Protein lysine + CO2 <=> (7R,8S)-8-Amino-7-(carboxyamino)nonanoate + [Protein]-(S)-2-amino-6-oxohexanoate (R12948, EC 2.6.1.121)
* (8S)-8-Amino-7-oxononanoate + Protein lysine + NADPH + H+ <=> [Protein]-N6-[(2S,3R)-2-amino-8-carboxyoctan-3-yl]-L-lysine + H2O + NADP+ (R12949, EC 2.6.1.121)
* (8S)-8-Amino-7-oxononanoate + Protein lysine + NADH + H+ <=> [Protein]-N6-[(2S,3R)-2-amino-8-carboxyoctan-3-yl]-L-lysine + H2O + NAD+ (R12952, EC 2.6.1.121)

Pathways:
* Lysine degradation (map00310)
* Metabolic pathways (map01100)

Comment:
* Generic compound in reaction hierarchy

Cross-references:
* PubChem: 5259
